Dach2 (MGI:MGI:1890446)
GO-CAM causal activity model. Organism: Mus musculus.

Annotated activities:
- Dach2 acts causally upstream of or within development of primary female sexual characteristics [genetic interaction: PMID 18395837]